A KEGG ortholog group

[Functional classification]
* KEGG Orthology (KO) > Not Included in Pathway or Brite > Unclassified: genetic information processing > Viral proteins

This ortholog is Pectobacterium phage exonuclease.
KEGG ortholog K27301
